# Cobalamin regulon

Organism: Hyphomonas neptunium ATCC 15444
Source: RegPrecise 3
Regulator type: RNA regulatory element
Size: 10 genes in 2 operons
Method: comparative genomics reconstruction; positions are relative to the first gene's start codon

Regulated operons:
Operon btuB-btuF-btuC-btuD-cbiB-cobD
  Element: CATCAACCCCATCAG... at -355 (score 140.2)
  btuB (HNE_1514): Outer membrane vitamin B12 receptor BtuB
  btuF (HNE_1515): Vitamin B12 ABC transporter, B12-binding component BtuF
  btuC (HNE_1516): Vitamin B12 ABC transporter, permease component BtuC
  btuD (HNE_1517): Vitamin B12 ABC transporter, ATPase component BtuD
  cbiB (HNE_1519): Adenosylcobinamide-phosphate synthase
  cobD (HNE_1520): L-threonine 3-O-phosphate decarboxylase (EC 4.1.1.81)
Operon btuB-btuF-btuC-btuD
  Element: CGCCGCCTCACGCAA... at -248 (score 112.1)
  btuB (HNE_1142): Outer membrane vitamin B12 receptor BtuB
  btuF (HNE_1143): Vitamin B12 ABC transporter, B12-binding component BtuF
  btuC (HNE_1144): Vitamin B12 ABC transporter, permease component BtuC
  btuD (HNE_1145): Vitamin B12 ABC transporter, ATPase component BtuD

Biological process: Cobalamin biosynthesis
Effector: Adenosylcobalamin
Regulator family: RF00174
Regulog: Cobalamin - Rhodobacterales
